malondialdehyde-low density lipoprotein, human (part 2 of 2)
Homo sapiens, Comparative Toxicogenomics Database, MeSH C569869

- HDAC9 protein promotes the reaction [malondialdehyde-low density lipoprotein, human results in increased lipid oxidation], in Human Umbilical Vein Endothelial Cells (PMID 36322813)
- HDAC9 protein promotes the reaction [[malondialdehyde-low density lipoprotein, human results in increased lipid oxidation] which results in increased abundance of Malondialdehyde], in Human Umbilical Vein Endothelial Cells (PMID 36322813)
- malondialdehyde-low density lipoprotein, human results in increased lipid oxidation, in Human Umbilical Vein Endothelial Cells, Cells, Cultured (PMID 28688900)
- malondialdehyde-low density lipoprotein, human results in increased lipid oxidation, in Human Umbilical Vein Endothelial Cells (PMID 36322813)
- [malondialdehyde-low density lipoprotein, human results in increased lipid oxidation] which affects the localization of FOXO3 protein, in Human Umbilical Vein Endothelial Cells, Cells, Cultured (PMID 28688900)
- [malondialdehyde-low density lipoprotein, human results in increased lipid oxidation] which results in increased abundance of Malondialdehyde, in Human Umbilical Vein Endothelial Cells, Cells, Cultured (PMID 28688900)
- [malondialdehyde-low density lipoprotein, human results in increased lipid oxidation] which results in increased abundance of Malondialdehyde, in Human Umbilical Vein Endothelial Cells (PMID 36322813)
- MIR34A mRNA inhibits the reaction [Genistein inhibits the reaction [malondialdehyde-low density lipoprotein, human results in increased lipid oxidation]], in Human Umbilical Vein Endothelial Cells, Cells, Cultured (PMID 28688900)
- MIR34A mRNA inhibits the reaction [Genistein inhibits the reaction [[malondialdehyde-low density lipoprotein, human results in increased lipid oxidation] which affects the localization of FOXO3 protein]], in Human Umbilical Vein Endothelial Cells, Cells, Cultured (PMID 28688900)
- MIR34A mRNA inhibits the reaction [Genistein inhibits the reaction [[malondialdehyde-low density lipoprotein, human results in increased lipid oxidation] which results in increased abundance of Malondialdehyde]], in Human Umbilical Vein Endothelial Cells, Cells, Cultured (PMID 28688900)
- SIRT1 protein promotes the reaction [Genistein inhibits the reaction [malondialdehyde-low density lipoprotein, human results in increased lipid oxidation]], in Human Umbilical Vein Endothelial Cells, Cells, Cultured (PMID 28688900)
- SIRT1 protein promotes the reaction [Genistein inhibits the reaction [[malondialdehyde-low density lipoprotein, human results in increased lipid oxidation] which affects the localization of FOXO3 protein]], in Human Umbilical Vein Endothelial Cells, Cells, Cultured (PMID 28688900)
- SIRT1 protein promotes the reaction [Genistein inhibits the reaction [[malondialdehyde-low density lipoprotein, human results in increased lipid oxidation] which results in increased abundance of Malondialdehyde]], in Human Umbilical Vein Endothelial Cells, Cells, Cultured (PMID 28688900)
- [Copper results in increased lipoprotein lipid oxidation] which results in increased abundance of malondialdehyde-low density lipoprotein, human (PMID 23386263)
- [afimoxifene results in decreased low-density lipoprotein particle clearance] which results in decreased uptake of malondialdehyde-low density lipoprotein, human, in Macrophages, Cell Line (PMID 27358406)
- [Tamoxifen results in decreased low-density lipoprotein particle clearance] which results in decreased uptake of malondialdehyde-low density lipoprotein, human, in Macrophages, Cell Line (PMID 27358406)
- astragaloside A inhibits the reaction [HDAC9 protein promotes the reaction [malondialdehyde-low density lipoprotein, human results in increased negative regulation of cell population proliferation]], in Human Umbilical Vein Endothelial Cells (PMID 36322813)
- astragaloside A inhibits the reaction [malondialdehyde-low density lipoprotein, human results in increased negative regulation of cell population proliferation], in Human Umbilical Vein Endothelial Cells (PMID 36322813)
- HDAC9 protein promotes the reaction [malondialdehyde-low density lipoprotein, human results in increased negative regulation of cell population proliferation], in Human Umbilical Vein Endothelial Cells (PMID 36322813)
- malondialdehyde-low density lipoprotein, human results in increased negative regulation of cell population proliferation, in Aorta, Endothelial Cells (PMID 28834606)
- malondialdehyde-low density lipoprotein, human results in increased negative regulation of cell population proliferation, in Human Umbilical Vein Endothelial Cells (PMID 36322813)
- SFRP5 protein inhibits the reaction [malondialdehyde-low density lipoprotein, human results in increased negative regulation of cell population proliferation], in Aorta, Endothelial Cells (PMID 28834606)
- Genistein inhibits the reaction [malondialdehyde-low density lipoprotein, human results in increased negative regulation of glutathione peroxidase activity], in Human Umbilical Vein Endothelial Cells, Cells, Cultured (PMID 28688900)
- malondialdehyde-low density lipoprotein, human results in increased negative regulation of glutathione peroxidase activity, in Human Umbilical Vein Endothelial Cells, Cells, Cultured (PMID 28688900)
- MIR34A mRNA inhibits the reaction [Genistein inhibits the reaction [malondialdehyde-low density lipoprotein, human results in increased negative regulation of glutathione peroxidase activity]], in Human Umbilical Vein Endothelial Cells, Cells, Cultured (PMID 28688900)
- SIRT1 protein promotes the reaction [Genistein inhibits the reaction [malondialdehyde-low density lipoprotein, human results in increased negative regulation of glutathione peroxidase activity]], in Human Umbilical Vein Endothelial Cells, Cells, Cultured (PMID 28688900)
- gossypetin inhibits the reaction [malondialdehyde-low density lipoprotein, human results in increased negative regulation of mitotic cell cycle], in Human Umbilical Vein Endothelial Cells, Cells, Cultured (PMID 25622137)
- malondialdehyde-low density lipoprotein, human results in increased negative regulation of mitotic cell cycle, in Human Umbilical Vein Endothelial Cells, Cells, Cultured (PMID 25622137)
- astragaloside A inhibits the reaction [HDAC9 protein promotes the reaction [malondialdehyde-low density lipoprotein, human results in increased negative regulation of superoxide dismutase activity]], in Human Umbilical Vein Endothelial Cells (PMID 36322813)
- astragaloside A inhibits the reaction [malondialdehyde-low density lipoprotein, human results in increased negative regulation of superoxide dismutase activity], in Human Umbilical Vein Endothelial Cells (PMID 36322813)
- Genistein inhibits the reaction [malondialdehyde-low density lipoprotein, human results in increased negative regulation of superoxide dismutase activity], in Human Umbilical Vein Endothelial Cells, Cells, Cultured (PMID 28688900)
- HDAC9 protein promotes the reaction [malondialdehyde-low density lipoprotein, human results in increased negative regulation of superoxide dismutase activity], in Human Umbilical Vein Endothelial Cells (PMID 36322813)
- malondialdehyde-low density lipoprotein, human results in increased negative regulation of superoxide dismutase activity, in Human Umbilical Vein Endothelial Cells, Cells, Cultured (PMID 28688900)
- malondialdehyde-low density lipoprotein, human results in increased negative regulation of superoxide dismutase activity, in Human Umbilical Vein Endothelial Cells (PMID 36322813)
- MIR34A mRNA inhibits the reaction [Genistein inhibits the reaction [malondialdehyde-low density lipoprotein, human results in increased negative regulation of superoxide dismutase activity]], in Human Umbilical Vein Endothelial Cells, Cells, Cultured (PMID 28688900)
- SIRT1 protein promotes the reaction [Genistein inhibits the reaction [malondialdehyde-low density lipoprotein, human results in increased negative regulation of superoxide dismutase activity]], in Human Umbilical Vein Endothelial Cells, Cells, Cultured (PMID 28688900)
- astragaloside A inhibits the reaction [HDAC9 protein promotes the reaction [malondialdehyde-low density lipoprotein, human results in increased positive regulation of apoptotic process]], in Human Umbilical Vein Endothelial Cells (PMID 36322813)
- astragaloside A inhibits the reaction [malondialdehyde-low density lipoprotein, human results in increased positive regulation of apoptotic process], in Human Umbilical Vein Endothelial Cells (PMID 36322813)
- BAX protein inhibits the reaction [SFRP5 protein inhibits the reaction [malondialdehyde-low density lipoprotein, human results in increased positive regulation of apoptotic process]], in Aorta, Endothelial Cells (PMID 28834606)
- BECN1 protein inhibits the reaction [malondialdehyde-low density lipoprotein, human results in increased positive regulation of apoptotic process], in Human Umbilical Vein Endothelial Cells, Cells, Cultured (PMID 25622137)
- gossypetin inhibits the reaction [malondialdehyde-low density lipoprotein, human results in increased positive regulation of apoptotic process], in Human Umbilical Vein Endothelial Cells, Cells, Cultured (PMID 25622137)
- HDAC9 protein promotes the reaction [malondialdehyde-low density lipoprotein, human results in increased positive regulation of apoptotic process], in Human Umbilical Vein Endothelial Cells (PMID 36322813)
- malondialdehyde-low density lipoprotein, human results in increased positive regulation of apoptotic process, in Human Umbilical Vein Endothelial Cells, Cells, Cultured (PMID 25622137)
- malondialdehyde-low density lipoprotein, human results in increased positive regulation of apoptotic process, in Aorta, Endothelial Cells (PMID 28834606)
- malondialdehyde-low density lipoprotein, human results in increased positive regulation of apoptotic process, in Human Umbilical Vein Endothelial Cells (PMID 36322813)
- SFRP5 protein inhibits the reaction [malondialdehyde-low density lipoprotein, human results in increased positive regulation of apoptotic process], in Aorta, Endothelial Cells (PMID 28834606)
- 3-methyladenine inhibits the reaction [gossypetin promotes the reaction [malondialdehyde-low density lipoprotein, human results in increased positive regulation of autophagosome assembly]], in Human Umbilical Vein Endothelial Cells, Cells, Cultured (PMID 25622137)
- 3-methyladenine inhibits the reaction [malondialdehyde-low density lipoprotein, human results in increased positive regulation of autophagosome assembly], in Human Umbilical Vein Endothelial Cells, Cells, Cultured (PMID 25622137)
- Chloroquine promotes the reaction [gossypetin promotes the reaction [malondialdehyde-low density lipoprotein, human results in increased positive regulation of autophagosome assembly]], in Human Umbilical Vein Endothelial Cells, Cells, Cultured (PMID 25622137)
- Enzyme Inhibitors inhibits the reaction [gossypetin promotes the reaction [malondialdehyde-low density lipoprotein, human results in increased positive regulation of autophagosome assembly]], in Human Umbilical Vein Endothelial Cells, Cells, Cultured (PMID 25622137)
- gossypetin promotes the reaction [malondialdehyde-low density lipoprotein, human results in increased positive regulation of autophagosome assembly], in Human Umbilical Vein Endothelial Cells, Cells, Cultured (PMID 25622137)
- malondialdehyde-low density lipoprotein, human results in increased positive regulation of autophagosome assembly, in Human Umbilical Vein Endothelial Cells, Cells, Cultured (PMID 25622137)
- malondialdehyde-low density lipoprotein, human results in increased positive regulation of cell migration, in Muscle, Smooth, Vascular, Myocytes, Smooth Muscle (PMID 34862716)
- MIR222 mRNA promotes the reaction [malondialdehyde-low density lipoprotein, human results in increased positive regulation of cell migration], in Muscle, Smooth, Vascular, Myocytes, Smooth Muscle (PMID 34862716)
- RB1 protein inhibits the reaction [MIR222 mRNA promotes the reaction [malondialdehyde-low density lipoprotein, human results in increased positive regulation of cell migration]], in Muscle, Smooth, Vascular, Myocytes, Smooth Muscle (PMID 34862716)
- gossypetin inhibits the reaction [malondialdehyde-low density lipoprotein, human results in decreased positive regulation of cell population proliferation], in Human Umbilical Vein Endothelial Cells, Cells, Cultured (PMID 25622137)
- malondialdehyde-low density lipoprotein, human results in decreased positive regulation of cell population proliferation, in Human Umbilical Vein Endothelial Cells, Cells, Cultured (PMID 25622137)
- malondialdehyde-low density lipoprotein, human results in increased positive regulation of cell population proliferation, in Muscle, Smooth, Vascular, Myocytes, Smooth Muscle (PMID 34862716)
- MIR222 mRNA promotes the reaction [malondialdehyde-low density lipoprotein, human results in increased positive regulation of cell population proliferation], in Muscle, Smooth, Vascular, Myocytes, Smooth Muscle (PMID 34862716)
- RB1 protein inhibits the reaction [MIR222 mRNA promotes the reaction [malondialdehyde-low density lipoprotein, human results in increased positive regulation of cell population proliferation]], in Muscle, Smooth, Vascular, Myocytes, Smooth Muscle (PMID 34862716)
- Curcumin inhibits the reaction [malondialdehyde-low density lipoprotein, human results in increased positive regulation of cholesterol storage], in THP-1 Cells (PMID 33952798)
- malondialdehyde-low density lipoprotein, human results in increased positive regulation of cholesterol storage, in THP-1 Cells (PMID 33952798)
- MIR125A mRNA inhibits the reaction [Curcumin inhibits the reaction [malondialdehyde-low density lipoprotein, human results in increased positive regulation of cholesterol storage]], in THP-1 Cells (PMID 33952798)
- SIRT6 protein promotes the reaction [Curcumin inhibits the reaction [malondialdehyde-low density lipoprotein, human results in increased positive regulation of cholesterol storage]], in THP-1 Cells (PMID 33952798)
- astragaloside A inhibits the reaction [HDAC9 protein promotes the reaction [malondialdehyde-low density lipoprotein, human results in increased positive regulation of inflammatory response]], in Human Umbilical Vein Endothelial Cells (PMID 36322813)
- astragaloside A inhibits the reaction [malondialdehyde-low density lipoprotein, human results in increased positive regulation of inflammatory response], in Human Umbilical Vein Endothelial Cells (PMID 36322813)
- HDAC9 protein promotes the reaction [malondialdehyde-low density lipoprotein, human results in increased positive regulation of inflammatory response], in Human Umbilical Vein Endothelial Cells (PMID 36322813)
- malondialdehyde-low density lipoprotein, human results in increased positive regulation of inflammatory response, in Human Umbilical Vein Endothelial Cells (PMID 36322813)
- KLF4 protein promotes the reaction [Oxytocin inhibits the reaction [malondialdehyde-low density lipoprotein, human results in increased positive regulation of leukocyte adhesion to vascular endothelial cell]], in THP-1 Cells (PMID 29104011)
- malondialdehyde-low density lipoprotein, human results in increased positive regulation of leukocyte adhesion to vascular endothelial cell, in THP-1 Cells (PMID 29104011)
- Oxytocin inhibits the reaction [malondialdehyde-low density lipoprotein, human results in increased positive regulation of leukocyte adhesion to vascular endothelial cell], in THP-1 Cells (PMID 29104011)
- amentoflavone inhibits the reaction [malondialdehyde-low density lipoprotein, human results in increased positive regulation of lipid storage], in THP-1 Cells, Macrophages (PMID 34599948)
- amentoflavone inhibits the reaction [malondialdehyde-low density lipoprotein, human results in increased positive regulation of lipid storage], in Umbilical Arteries, Muscle, Smooth, Vascular, Myocytes, Smooth Muscle (PMID 34599948)
- CD36 protein inhibits the reaction [amentoflavone inhibits the reaction [malondialdehyde-low density lipoprotein, human results in increased positive regulation of lipid storage]], in Umbilical Arteries, Muscle, Smooth, Vascular, Myocytes, Smooth Muscle (PMID 34599948)
- CD36 protein promotes the reaction [malondialdehyde-low density lipoprotein, human results in increased positive regulation of lipid storage], in Umbilical Arteries, Muscle, Smooth, Vascular, Myocytes, Smooth Muscle (PMID 34599948)
- malondialdehyde-low density lipoprotein, human results in increased positive regulation of lipid storage, in THP-1 Cells, Macrophages (PMID 34599948)
- malondialdehyde-low density lipoprotein, human results in increased positive regulation of lipid storage, in Umbilical Arteries, Muscle, Smooth, Vascular, Myocytes, Smooth Muscle (PMID 34599948)
- PPARG protein inhibits the reaction [amentoflavone inhibits the reaction [malondialdehyde-low density lipoprotein, human results in increased positive regulation of lipid storage]], in Umbilical Arteries, Muscle, Smooth, Vascular, Myocytes, Smooth Muscle (PMID 34599948)
- PPARG protein promotes the reaction [malondialdehyde-low density lipoprotein, human results in increased positive regulation of lipid storage], in Umbilical Arteries, Muscle, Smooth, Vascular, Myocytes, Smooth Muscle (PMID 34599948)
- Curcumin inhibits the reaction [malondialdehyde-low density lipoprotein, human results in increased positive regulation of macrophage derived foam cell differentiation], in THP-1 Cells (PMID 33952798)
- malondialdehyde-low density lipoprotein, human results in increased positive regulation of macrophage derived foam cell differentiation, in THP-1 Cells (PMID 33952798)
- Enzyme Inhibitors inhibits the reaction [gossypetin inhibits the reaction [malondialdehyde-low density lipoprotein, human results in increased positive regulation of phosphatidylinositol 3-kinase signaling]], in Human Umbilical Vein Endothelial Cells, Cells, Cultured (PMID 25622137)
- gossypetin inhibits the reaction [malondialdehyde-low density lipoprotein, human results in increased positive regulation of phosphatidylinositol 3-kinase signaling], in Human Umbilical Vein Endothelial Cells, Cells, Cultured (PMID 25622137)
- malondialdehyde-low density lipoprotein, human results in increased positive regulation of phosphatidylinositol 3-kinase signaling, in Human Umbilical Vein Endothelial Cells, Cells, Cultured (PMID 25622137)
- Genistein inhibits the reaction [malondialdehyde-low density lipoprotein, human results in increased positive regulation of protein export from nucleus], in Human Umbilical Vein Endothelial Cells, Cells, Cultured (PMID 28688900)
- malondialdehyde-low density lipoprotein, human results in increased positive regulation of protein export from nucleus, in Human Umbilical Vein Endothelial Cells, Cells, Cultured (PMID 28688900)
- MIR34A mRNA inhibits the reaction [Genistein inhibits the reaction [malondialdehyde-low density lipoprotein, human results in increased positive regulation of protein export from nucleus]], in Human Umbilical Vein Endothelial Cells, Cells, Cultured (PMID 28688900)
- SIRT1 protein promotes the reaction [Genistein inhibits the reaction [malondialdehyde-low density lipoprotein, human results in increased positive regulation of protein export from nucleus]], in Human Umbilical Vein Endothelial Cells, Cells, Cultured (PMID 28688900)
- gossypetin inhibits the reaction [malondialdehyde-low density lipoprotein, human results in increased positive regulation of protein kinase B signaling], in Human Umbilical Vein Endothelial Cells, Cells, Cultured (PMID 25622137)
- malondialdehyde-low density lipoprotein, human results in increased positive regulation of protein kinase B signaling, in Human Umbilical Vein Endothelial Cells, Cells, Cultured (PMID 25622137)
- Genistein inhibits the reaction [malondialdehyde-low density lipoprotein, human results in increased positive regulation of reactive oxygen species biosynthetic process], in Human Umbilical Vein Endothelial Cells, Cells, Cultured (PMID 28688900)
- malondialdehyde-low density lipoprotein, human results in increased positive regulation of reactive oxygen species biosynthetic process, in Human Umbilical Vein Endothelial Cells, Cells, Cultured (PMID 28688900)
- malondialdehyde-low density lipoprotein, human results in increased positive regulation of reactive oxygen species biosynthetic process, in Aorta, Endothelial Cells (PMID 28834606)
- MIR34A mRNA inhibits the reaction [Genistein inhibits the reaction [malondialdehyde-low density lipoprotein, human results in increased positive regulation of reactive oxygen species biosynthetic process]], in Human Umbilical Vein Endothelial Cells, Cells, Cultured (PMID 28688900)
- SFRP5 protein inhibits the reaction [malondialdehyde-low density lipoprotein, human results in increased positive regulation of reactive oxygen species biosynthetic process], in Aorta, Endothelial Cells (PMID 28834606)
- SIRT1 protein promotes the reaction [Genistein inhibits the reaction [malondialdehyde-low density lipoprotein, human results in increased positive regulation of reactive oxygen species biosynthetic process]], in Human Umbilical Vein Endothelial Cells, Cells, Cultured (PMID 28688900)
- Curcumin inhibits the reaction [malondialdehyde-low density lipoprotein, human results in increased positive regulation of sequestering of triglyceride], in THP-1 Cells (PMID 33952798)
- malondialdehyde-low density lipoprotein, human results in increased positive regulation of sequestering of triglyceride, in THP-1 Cells (PMID 33952798)
- MIR125A mRNA inhibits the reaction [Curcumin inhibits the reaction [malondialdehyde-low density lipoprotein, human results in increased positive regulation of sequestering of triglyceride]], in THP-1 Cells (PMID 33952798)
- SIRT6 protein promotes the reaction [Curcumin inhibits the reaction [malondialdehyde-low density lipoprotein, human results in increased positive regulation of sequestering of triglyceride]], in THP-1 Cells (PMID 33952798)
